Complex: Eukaryotic translation initiation factor 2 complex
Organism: Saccharomyces cerevisiae S288C
Complex Portal accession: CPX-427
Also called: IF-2 complex; IF2 complex; eIF2 complex; eIF-2 complex
Assembly: Heterotrimer

Delivers initiator methionyl-tRNA to the 40S ribosomal subunit in a eukaryotic translation initiation factor 2 (eIF2).GTP.Met-tRNA(Met) ternary complex. The resulting 43S complex, which also includes eIF3 and eIF1A, binds at or near the 5-prime end of capped eukaryotic messenger RNAs. Recognition of the AUG codon translational start site is accompanied by GTP hydrolysis (stimulated by the eIF5 complex), which releases Met-tRNA to the ribosomal peptidyl site and converts eIF2-GTP to eIF2-GDP. Binding of nucleotide exchange factor eIF2B complex (CPX-429) replaces GDP again for GTP. This activity is inhibited when phosphorylated eIF2 (alpha subunit) binds to eIF2B. Phosphorylation of eIF2 occurs in response to nutrient starvation and thus prevents further protein synthesis.

Properties: Molecular weight = 125 kDa

Gene Ontology: eukaryotic translation initiation factor 2 complex (GO:0005850); GTP binding (GO:0005525); translation initiation factor activity (GO:0003743); methionyl-initiator methionine tRNA binding (GO:1990856); translational initiation (GO:0006413); ribosome (GO:0005840)

Components:
- SUI3 (Eukaryotic translation initiation factor 2 subunit beta, UniProt P09064), 1 copy
- SUI2 (Eukaryotic translation initiation factor 2 subunit alpha, UniProt P20459), 1 copy
- GCD11 (Eukaryotic translation initiation factor 2 subunit gamma, UniProt P32481), 1 copy

EC: 3.6.5.3
Rhea reactions: RHEA:19669
Evidence: physical interaction evidence used in manual assertion (ECO:0000353); intact:EBI-11710491
References: PMID 8947054